Regulated entity: EXOSC9
Type: protein
Organism: Homo sapiens
Identifier: Q06265
Protein name: Exosome complex component RRP45

Curated causal relations that act on it:
CSNK2A1 (Casein kinase II subunit alpha) up-regulates EXOSC9 by phosphorylation at Ser394 (APIILSDsEEEEMII), Ser392 (QDAPIILsDSEEEEM).
  Evidence (PMID 19217413; Homo sapiens): Indeed recombinant pmscl1 undergoes ck2-mediated phosphorylation in vitro at various serine residues, including serines 409 and 411, which reside within the phosphosim region. the exchange of hydrophobic core residues or serines 409 and 411 to alanine attenuates binding of sumo to the phosphosim-containing fragment of pmscl1 in a yeast two-hybrid assay